Organism: Aspergillus terreus (strain NIH 2624 / FGSC A1156)

Member: Cytochrome P450 monooxygenase ataF, gene ataF, UniProt Q0CS63, EC 1.-.-.-
  Cofactors: heme
  Location: Membrane; Single-pass membrane protein
  Function: Cytochrome P450 monooxygenase; part of the gene cluster that mediates the biosynthesis of acetylaranotin, a member of the epipolythiodioxopiperazine (ETP) class of toxins characterized by a disulfide-bridged cyclic dipeptide (PubMed:23586797). The first step of acetylaranotin biosynthesis is performed by the NRPS ataP which produces diketopiperazine cyclo-L-Phe-L-Phe via the condensation of 2 phenylalanines (L-Phe) (PubMed:23586797). The ataC domain of ataTC then catalyzes the formation of bishydroxylation of cyclo-L-Phe-L-Phe (PubMed:23586797). The glutathione S-transferase domain ataG in ataIMG further catalyzes the conjugation of two glutathiones to the bishydroxylated intermediate (PubMed:23586797). Next, the dipeptidase ataJ removes the Glu residues (PubMed:23586797). The following step is performed by the carbon sulfur lyase domain ataI of ataIMG which may convert the bis-cysteinyl adduct to yield an epidithiol intermediate (PubMed:23586797). The ataT domain from ataTC then catalyzes the oxidation of the free dithiols, followed by a cyclization step catalyzed by the cytochrome P450 ataF (PubMed:23586797). AtaF probably acts as an epoxidase to promote a dual epoxidation formation at C8 and C9 along with C8' and C9', followed by the spontaneous nucleophilic attack of the amide nitrogens N10 and N10' to yield an intermediate with the pyrrolidine partial structure (PubMed:23586797). The final steps of acetylaranotin biosynthesis involve the acetylation and ring rearrangement of an epitetrathiodiketopiperazine intermediate to produce acetylaranotin (PubMed:23586797). AtaH probably catalyzes the acetylation of epitetrathiodiketopiperazine to produce a diacetate and ataY is responsible for the formation of the dihydrooxepin moiety that converts the diacetate intermediate to acetylaranotin via acetylapoaranotin (PubMed:23586797). Both enzymes could function independently in the absence of the other (PubMed:23586797). The acetylaranotin bis-thiomethyltransferase ataS located outside of acetylaranotin gene cluster is the main thiomethyltransferase responsible for converting acetylaranotin and its related intermediates to their methylated forms (PubMed:30096370).
  Evidence for the pathway: experimental (PMID:23586797)
Member: Acetyltransferase ataH, gene ataH, UniProt Q0CS68, EC 2.3.1.-
  Location: Membrane; Multi-pass membrane protein
  Function: Acetyltransferase; part of the gene cluster that mediates the biosynthesis of acetylaranotin, a member of the epipolythiodioxopiperazine (ETP) class of toxins characterized by a disulfide-bridged cyclic dipeptide (PubMed:23586797). The first step of acetylaranotin biosynthesis is performed by the NRPS ataP which produces diketopiperazine cyclo-L-Phe-L-Phe via the condensation of 2 phenylalanines (L-Phe) (PubMed:23586797). The ataC domain of ataTC then catalyzes the formation of bishydroxylation of cyclo-L-Phe-L-Phe (PubMed:23586797). The glutathione S-transferase domain ataG in ataIMG further catalyzes the conjugation of two glutathiones to the bishydroxylated intermediate (PubMed:23586797). Next, the dipeptidase ataJ removes the Glu residues (PubMed:23586797). The following step is performed by the carbon sulfur lyase domain ataI of ataIMG which may convert the bis-cysteinyl adduct to yield an epidithiol intermediate (PubMed:23586797). The ataT domain from ataTC then catalyzes the oxidation of the free dithiols, followed by a cyclization step catalyzed by the cytochrome P450 ataF (PubMed:23586797). AtaF probably acts as an epoxidase to promote a dual epoxidation formation at C8 and C9 along with C8' and C9', followed by the spontaneous nucleophilic attack of the amide nitrogens N10 and N10' to yield an intermediate with the pyrrolidine partial structure (PubMed:23586797). The final steps of acetylaranotin biosynthesis involve the acetylation and ring rearrangement of an epitetrathiodiketopiperazine intermediate to produce acetylaranotin (PubMed:23586797). AtaH probably catalyzes the acetylation of epitetrathiodiketopiperazine to produce a diacetate and ataY is responsible for the formation of the dihydrooxepin moiety that converts the diacetate intermediate to acetylaranotin via acetylapoaranotin (PubMed:23586797). Both enzymes could function independently in the absence of the other (PubMed:23586797). The acetylaranotin bis-thiomethyltransferase ataS located outside of acetylaranotin gene cluster is the main thiomethyltransferase responsible for converting acetylaranotin and its related intermediates to their methylated forms (PubMed:30096370).
  Evidence for the pathway: experimental (PMID:23586797)
Member: Trimodular acetylaranotin synthesis protein ataIMG, gene ataIMG, UniProt Q0CS62, EC 2.6.1.-, 2.1.1.-, 2.5.1.18
  RX + glutathione = an S-substituted glutathione + a halide anion + H(+) [RHEA:16437] PMID:23586797
  Cofactors: pyridoxal 5'-phosphate
  Function: Trimodular acetylaranotin synthesis protein; part of the gene cluster that mediates the biosynthesis of acetylaranotin, a member of the epipolythiodioxopiperazine (ETP) class of toxins characterized by a disulfide-bridged cyclic dipeptide (PubMed:23586797). The first step of acetylaranotin biosynthesis is performed by the NRPS ataP which produces diketopiperazine cyclo-L-Phe-L-Phe via the condensation of 2 phenylalanines (L-Phe) (PubMed:23586797). The ataC domain of ataTC then catalyzes the formation of bishydroxylation of cyclo-L-Phe-L-Phe (PubMed:23586797). The glutathione S-transferase domain ataG in ataIMG further catalyzes the conjugation of two glutathiones to the bishydroxylated intermediate (PubMed:23586797). Next, the dipeptidase ataJ removes the Glu residues (PubMed:23586797). The following step is performed by the carbon sulfur lyase domain ataI of ataIMG which may convert the bis-cysteinyl adduct to yield an epidithiol intermediate (PubMed:23586797). The ataT domain from ataTC then catalyzes the oxidation of the free dithiols, followed by a cyclization step catalyzed by the cytochrome P450 ataF (PubMed:23586797). AtaF probably acts as an epoxidase to promote a dual epoxidation formation at C8 and C9 along with C8' and C9', followed by the spontaneous nucleophilic attack of the amide nitrogens N10 and N10' to yield an intermediate with the pyrrolidine partial structure (PubMed:23586797). The final steps of acetylaranotin biosynthesis involve the acetylation and ring rearrangement of an epitetrathiodiketopiperazine intermediate to produce acetylaranotin (PubMed:23586797). AtaH probably catalyzes the acetylation of epitetrathiodiketopiperazine to produce a diacetate and ataY is responsible for the formation of the dihydrooxepin moiety that converts the diacetate intermediate to acetylaranotin via acetylapoaranotin (PubMed:23586797). Both enzymes could function independently in the absence of the other (PubMed:23586797). The acetylaranotin bis-thiomethyltransferase ataS located outside of acetylaranotin gene cluster is the main thiomethyltransferase responsible for converting acetylaranotin and its related intermediates to their methylated forms (PubMed:30096370).
  Evidence for the pathway: experimental (PMID:23586797)
Member: Dipeptidase ataJ, gene ataJ, UniProt Q0CS61, EC 3.4.13.19
  an L-aminoacyl-L-amino acid + H2O = 2 an L-alpha-amino acid [RHEA:48940]
  Cofactors: Zn(2+)
  Function: Dipeptidase; part of the gene cluster that mediates the biosynthesis of acetylaranotin, a member of the epipolythiodioxopiperazine (ETP) class of toxins characterized by a disulfide-bridged cyclic dipeptide (PubMed:23586797). The first step of acetylaranotin biosynthesis is performed by the NRPS ataP which produces diketopiperazine cyclo-L-Phe-L-Phe via the condensation of 2 phenylalanines (L-Phe) (PubMed:23586797). The ataC domain of ataTC then catalyzes the formation of bishydroxylation of cyclo-L-Phe-L-Phe (PubMed:23586797). The glutathione S-transferase domain ataG in ataIMG further catalyzes the conjugation of two glutathiones to the bishydroxylated intermediate (PubMed:23586797). Next, the dipeptidase ataJ removes the Glu residues (PubMed:23586797). The following step is performed by the carbon sulfur lyase domain ataI of ataIMG which may convert the bis-cysteinyl adduct to yield an epidithiol intermediate (PubMed:23586797). The ataT domain from ataTC then catalyzes the oxidation of the free dithiols, followed by a cyclization step catalyzed by the cytochrome P450 ataF (PubMed:23586797). AtaF probably acts as an epoxidase to promote a dual epoxidation formation at C8 and C9 along with C8' and C9', followed by the spontaneous nucleophilic attack of the amide nitrogens N10 and N10' to yield an intermediate with the pyrrolidine partial structure (PubMed:23586797). The final steps of acetylaranotin biosynthesis involve the acetylation and ring rearrangement of an epitetrathiodiketopiperazine intermediate to produce acetylaranotin (PubMed:23586797). AtaH probably catalyzes the acetylation of epitetrathiodiketopiperazine to produce a diacetate and ataY is responsible for the formation of the dihydrooxepin moiety that converts the diacetate intermediate to acetylaranotin via acetylapoaranotin (PubMed:23586797). Both enzymes could function independently in the absence of the other (PubMed:23586797). The acetylaranotin bis-thiomethyltransferase ataS located outside of acetylaranotin gene cluster is the main thiomethyltransferase responsible for converting acetylaranotin and its related intermediates to their methylated forms (PubMed:30096370).
  Evidence for the pathway: experimental (PMID:23586797)
Member: Acetylaranotin biosynthesis cluster protein L, gene ataL, UniProt Q0CS65
  Function: Nonribosomal peptide synthetase; part of the gene cluster that mediates the biosynthesis of acetylaranotin, a member of the epipolythiodioxopiperazine (ETP) class of toxins characterized by a disulfide-bridged cyclic dipeptide (PubMed:23586797). The first step of acetylaranotin biosynthesis is performed by the NRPS ataP which produces diketopiperazine cyclo-L-Phe-L-Phe via the condensation of 2 phenylalanines (L-Phe) (PubMed:23586797). The ataC domain of ataTC then catalyzes the formation of bishydroxylation of cyclo-L-Phe-L-Phe (PubMed:23586797). The glutathione S-transferase domain ataG in ataIMG further catalyzes the conjugation of two glutathiones to the bishydroxylated intermediate (PubMed:23586797). Next, the dipeptidase ataJ removes the Glu residues (PubMed:23586797). The following step is performed by the carbon sulfur lyase domain ataI of ataIMG which may convert the bis-cysteinyl adduct to yield an epidithiol intermediate (PubMed:23586797). The ataT domain from ataTC then catalyzes the oxidation of the free dithiols, followed by a cyclization step catalyzed by the cytochrome P450 ataF (PubMed:23586797). AtaF probably acts as an epoxidase to promote a dual epoxidation formation at C8 and C9 along with C8' and C9', followed by the spontaneous nucleophilic attack of the amide nitrogens N10 and N10' to yield an intermediate with the pyrrolidine partial structure (PubMed:23586797). The final steps of acetylaranotin biosynthesis involve the acetylation and ring rearrangement of an epitetrathiodiketopiperazine intermediate to produce acetylaranotin (PubMed:23586797). AtaH probably catalyzes the acetylation of epitetrathiodiketopiperazine to produce a diacetate and ataY is responsible for the formation of the dihydrooxepin moiety that converts the diacetate intermediate to acetylaranotin via acetylapoaranotin (PubMed:23586797). Both enzymes could function independently in the absence of the other (PubMed:23586797). The specific function of ataL within the pathway has still to be determined (PubMed:23586797). The acetylaranotin bis-thiomethyltransferase ataS located outside of acetylaranotin gene cluster is the main thiomethyltransferase responsible for converting acetylaranotin and its related intermediates to their methylated forms (PubMed:30096370).
  Evidence for the pathway: experimental (PMID:23586797)
Member: Nonribosomal peptide synthetase ataP, gene ataP, UniProt Q0CS64, EC 6.3.2.-
  Function: Nonribosomal peptide synthetase; part of the gene cluster that mediates the biosynthesis of acetylaranotin, a member of the epipolythiodioxopiperazine (ETP) class of toxins characterized by a disulfide-bridged cyclic dipeptide (PubMed:23586797). The first step of acetylaranotin biosynthesis is performed by the NRPS ataP which produces diketopiperazine cyclo-L-Phe-L-Phe via the condensation of 2 phenylalanines (L-Phe) (PubMed:23586797). The ataC domain of ataTC then catalyzes the formation of bishydroxylation of cyclo-L-Phe-L-Phe (PubMed:23586797). The glutathione S-transferase domain ataG in ataIMG further catalyzes the conjugation of two glutathiones to the bishydroxylated intermediate (PubMed:23586797). Next, the dipeptidase ataJ removes the Glu residues (PubMed:23586797). The following step is performed by the carbon sulfur lyase domain ataI of ataIMG which may convert the bis-cysteinyl adduct to yield an epidithiol intermediate (PubMed:23586797). The ataT domain from ataTC then catalyzes the oxidation of the free dithiols, followed by a cyclization step catalyzed by the cytochrome P450 ataF (PubMed:23586797). AtaF probably acts as an epoxidase to promote a dual epoxidation formation at C8 and C9 along with C8' and C9', followed by the spontaneous nucleophilic attack of the amide nitrogens N10 and N10' to yield an intermediate with the pyrrolidine partial structure (PubMed:23586797). The final steps of acetylaranotin biosynthesis involve the acetylation and ring rearrangement of an epitetrathiodiketopiperazine intermediate to produce acetylaranotin (PubMed:23586797). AtaH probably catalyzes the acetylation of epitetrathiodiketopiperazine to produce a diacetate and ataY is responsible for the formation of the dihydrooxepin moiety that converts the diacetate intermediate to acetylaranotin via acetylapoaranotin (PubMed:23586797). Both enzymes could function independently in the absence of the other (PubMed:23586797). The acetylaranotin bis-thiomethyltransferase ataS located outside of acetylaranotin gene cluster is the main thiomethyltransferase responsible for converting acetylaranotin and its related intermediates to their methylated forms (PubMed:30096370).
  Evidence for the pathway: experimental (PMID:23586797)
Member: Acetylaranotin bis-thiomethyltransferase, gene ataS, UniProt Q0CXW9, EC 2.1.1.-
  Function: Acetylaranotin bis-thiomethyltransferase involved in the biosynthesis of acetylaranotin derivatives, members of the epipolythiodioxopiperazine (ETP) class of toxins characterized by a disulfide-bridged cyclic dipeptide (PubMed:30096370). The first step of acetylaranotin biosynthesis is performed by the NRPS ataP which produces diketopiperazine cyclo-L-Phe-L-Phe via the condensation of 2 phenylalanines (L-Phe) (PubMed:23586797). The ataC domain of ataTC then catalyzes the formation of bishydroxylation of cyclo-L-Phe-L-Phe (PubMed:23586797). The glutathione S-transferase domain ataG in ataIMG further catalyzes the conjugation of two glutathiones to the bishydroxylated intermediate (PubMed:23586797). Next, the dipeptidase ataJ removes the Glu residues (PubMed:23586797). The following step is performed by the carbon sulfur lyase domain ataI of ataIMG which may convert the bis-cysteinyl adduct to yield an epidithiol intermediate (PubMed:23586797). The ataT domain from ataTC then catalyzes the oxidation of the free dithiols, followed by a cyclization step catalyzed by the cytochrome P450 ataF (PubMed:23586797). AtaF probably acts as an epoxidase to promote a dual epoxidation formation at C8 and C9 along with C8' and C9', followed by the spontaneous nucleophilic attack of the amide nitrogens N10 and N10' to yield an intermediate with the pyrrolidine partial structure (PubMed:23586797). The final steps of acetylaranotin biosynthesis involve the acetylation and ring rearrangement of an epitetrathiodiketopiperazine intermediate to produce acetylaranotin (PubMed:23586797). AtaH probably catalyzes the acetylation of epitetrathiodiketopiperazine to produce a diacetate and ataY is responsible for the formation of the dihydrooxepin moiety that converts the diacetate intermediate to acetylaranotin via acetylapoaranotin (PubMed:23586797). Both enzymes could function independently in the absence of the other (PubMed:23586797). The acetylaranotin bis-thiomethyltransferase ataS located outside of acetylaranotin gene cluster is the main thiomethyltransferase responsible for converting acetylaranotin and its related intermediates to their methylated forms (PubMed:30096370).
  Evidence for the pathway: experimental (PMID:30096370)
Member: Bimodular acetylaranotin synthesis protein ataTC, gene ataTC, UniProt Q0CS60, EC 1.8.1.-, 1.-.-.-
  Cofactors: FAD, heme
  Function: Bimodular acetylaranotin synthesis protein; part of the gene cluster that mediates the biosynthesis of acetylaranotin, a member of the epipolythiodioxopiperazine (ETP) class of toxins characterized by a disulfide-bridged cyclic dipeptide (PubMed:23586797). The first step of acetylaranotin biosynthesis is performed by the NRPS ataP which produces diketopiperazine cyclo-L-Phe-L-Phe via the condensation of 2 phenylalanines (L-Phe) (PubMed:23586797). The ataC domain of ataTC then catalyzes the formation of bishydroxylation of cyclo-L-Phe-L-Phe (PubMed:23586797). The glutathione S-transferase domain ataG in ataIMG further catalyzes the conjugation of two glutathiones to the bishydroxylated intermediate (PubMed:23586797). Next, the dipeptidase ataJ removes the Glu residues (PubMed:23586797). The following step is performed by the carbon sulfur lyase domain ataI of ataIMG which may convert the bis-cysteinyl adduct to yield an epidithiol intermediate (PubMed:23586797). The ataT domain from ataTC then catalyzes the oxidation of the free dithiols, followed by a cyclization step catalyzed by the cytochrome P450 ataF (PubMed:23586797). AtaF probably acts as an epoxidase to promote a dual epoxidation formation at C8 and C9 along with C8' and C9', followed by the spontaneous nucleophilic attack of the amide nitrogens N10 and N10' to yield an intermediate with the pyrrolidine partial structure (PubMed:23586797). The final steps of acetylaranotin biosynthesis involve the acetylation and ring rearrangement of an epitetrathiodiketopiperazine intermediate to produce acetylaranotin (PubMed:23586797). AtaH probably catalyzes the acetylation of epitetrathiodiketopiperazine to produce a diacetate and ataY is responsible for the formation of the dihydrooxepin moiety that converts the diacetate intermediate to acetylaranotin via acetylapoaranotin (PubMed:23586797). Both enzymes could function independently in the absence of the other (PubMed:23586797). The acetylaranotin bis-thiomethyltransferase ataS located outside of acetylaranotin gene cluster is the main thiomethyltransferase responsible for converting acetylaranotin and its related intermediates to their methylated forms (PubMed:30096370).
  Evidence for the pathway: experimental (PMID:23586797)
Member: Cytochrome P450 monooxygenase ataY, gene ataY, UniProt Q0CS66, EC 1.-.-.-
  Cofactors: heme
  Function: Cytochrome P450 monooxygenase; part of the gene cluster that mediates the biosynthesis of acetylaranotin, a member of the epipolythiodioxopiperazine (ETP) class of toxins characterized by a disulfide-bridged cyclic dipeptide (PubMed:23586797). The first step of acetylaranotin biosynthesis is performed by the NRPS ataP which produces diketopiperazine cyclo-L-Phe-L-Phe via the condensation of 2 phenylalanines (L-Phe) (PubMed:23586797). The ataC domain of ataTC then catalyzes the formation of bishydroxylation of cyclo-L-Phe-L-Phe (PubMed:23586797). The glutathione S-transferase domain ataG in ataIMG further catalyzes the conjugation of two glutathiones to the bishydroxylated intermediate (PubMed:23586797). Next, the dipeptidase ataJ removes the Glu residues (PubMed:23586797). The following step is performed by the carbon sulfur lyase domain ataI of ataIMG which may convert the bis-cysteinyl adduct to yield an epidithiol intermediate (PubMed:23586797). The ataT domain from ataTC then catalyzes the oxidation of the free dithiols, followed by a cyclization step catalyzed by the cytochrome P450 ataF (PubMed:23586797). AtaF probably acts as an epoxidase to promote a dual epoxidation formation at C8 and C9 along with C8' and C9', followed by the spontaneous nucleophilic attack of the amide nitrogens N10 and N10' to yield an intermediate with the pyrrolidine partial structure (PubMed:23586797). The final steps of acetylaranotin biosynthesis involve the acetylation and ring rearrangement of an epitetrathiodiketopiperazine intermediate to produce acetylaranotin (PubMed:23586797). AtaH probably catalyzes the acetylation of epitetrathiodiketopiperazine to produce a diacetate and ataY is responsible for the formation of the dihydrooxepin moiety that converts the diacetate intermediate to acetylaranotin via acetylapoaranotin (PubMed:23586797). Both enzymes could function independently in the absence of the other (PubMed:23586797). The acetylaranotin bis-thiomethyltransferase ataS located outside of acetylaranotin gene cluster is the main thiomethyltransferase responsible for converting acetylaranotin and its related intermediates to their methylated forms (PubMed:30096370).
  Evidence for the pathway: experimental (PMID:23586797)
Member: Highly reducing polyketide synthase ctvA, gene ctvA, UniProt Q0C9L7, EC 2.3.1.-
  Cofactors: pantetheine 4'-phosphate
  Function: Highly reducing polyketide synthase (HR-PKS); part of the gene cluster that mediates the biosynthesis of citreoviridin, an inhibitor of the of F1-ATPase beta-subunit (PubMed:26954888). The HR-PKS ctvA accepts acetyl-CoA as the starter unit and catalyzes eight iterations of malonyl-CoA extension and four iterations of SAM-dependent methylation at C4, C12, C14, and C16 (PubMed:26954888). The KR and DH domains selectively act on the first six iterations to generate the hexaene chain (PubMed:26954888). In the last three iterations, the KR and DH domains terminate their functions to yield a beta,delta-diketo ester moiety, which then undergoes intramolecular cyclization to yield an alpha-pyrone intermediate (PubMed:26954888). Subsequently, ctvB methylates the alpha-pyrone hydroxyl group to generate citreomontanin (PubMed:26954888). In order to form the tetrahydrofuran ring with the correct stereochemistry, the terminal alkenes of citreomontanin need to undergo isomerization to yield a (17Z)-hexaene, a step that could be catalyzed by ctvC (PubMed:26954888). The (17Z)-hexaene then undergoes bisepoxidation by ctvC to form a (17R,16R,15S,14R)-bisepoxide moiety (PubMed:26954888). Lastly, ctvD acts as a regioselective hydrolase to form the tetrahydrofuran ring with the substituents in the correct absolute configuration, completing the biosynthesis of citreoviridin (PubMed:26954888).
  Evidence for the pathway: curator inference (PMID:26954888)
Member: Methyltransferase ctvB, gene ctvB, UniProt Q0C9L6, EC 2.1.1.-
  Function: Methyltransferase; part of the gene cluster that mediates the biosynthesis of citreoviridin, an inhibitor of the of F1-ATPase beta-subunit (PubMed:26954888). The HR-PKS ctvA accepts acetyl-CoA as the starter unit and catalyzes eight iterations of malonyl-CoA extension and four iterations of SAM-dependent methylation at C4, C12, C14, and C16 (PubMed:26954888). The KR and DH domains selectively act on the first six iterations to generate the hexaene chain (PubMed:26954888). In the last three iterations, the KR and DH domains terminate their functions to yield a beta,delta-diketo ester moiety, which then undergoes intramolecular cyclization to yield an alpha-pyrone intermediate (PubMed:26954888). Subsequently, ctvB methylates the alpha-pyrone hydroxyl group to generate citreomontanin (PubMed:26954888). In order to form the tetrahydrofuran ring with the correct stereochemistry, the terminal alkenes of citreomontanin need to undergo isomerization to yield a (17Z)-hexaene, a step that could be catalyzed by ctvC (PubMed:26954888). The (17Z)-hexaene then undergoes bisepoxidation by ctvC to form a (17R,16R,15S,14R)-bisepoxide moiety (PubMed:26954888). Lastly, ctvD acts as a regioselective hydrolase to form the tetrahydrofuran ring with the substituents in the correct absolute configuration, completing the biosynthesis of citreoviridin (PubMed:26954888).
  Evidence for the pathway: curator inference (PMID:26954888)
Member: FAD-dependent monooxygenase ctvC, gene ctvC, UniProt Q0C9L4, EC 1.-.-.-
  Cofactors: FAD
  Location: Membrane; Multi-pass membrane protein
  Function: FAD-dependent monooxygenase; part of the gene cluster that mediates the biosynthesis of citreoviridin, an inhibitor of the of F1-ATPase beta-subunit (PubMed:26954888). The HR-PKS ctvA accepts acetyl-CoA as the starter unit and catalyzes eight iterations of malonyl-CoA extension and four iterations of SAM-dependent methylation at C4, C12, C14, and C16 (PubMed:26954888). The KR and DH domains selectively act on the first six iterations to generate the hexaene chain (PubMed:26954888). In the last three iterations, the KR and DH domains terminate their functions to yield a beta,delta-diketo ester moiety, which then undergoes intramolecular cyclization to yield an alpha-pyrone intermediate (PubMed:26954888). Subsequently, ctvB methylates the alpha-pyrone hydroxyl group to generate citreomontanin (PubMed:26954888). In order to form the tetrahydrofuran ring with the correct stereochemistry, the terminal alkenes of citreomontanin need to undergo isomerization to yield a (17Z)-hexaene, a step that could be catalyzed by ctvC (PubMed:26954888). The (17Z)-hexaene then undergoes bisepoxidation by ctvC to form a (17R,16R,15S,14R)-bisepoxide moiety (PubMed:26954888). Lastly, ctvD acts as a regioselective hydrolase to form the tetrahydrofuran ring with the substituents in the correct absolute configuration, completing the biosynthesis of citreoviridin (PubMed:26954888).
  Evidence for the pathway: curator inference (PMID:26954888)
Member: Terpene cyclase ctvD, gene ctvD, UniProt Q0C9L5, EC 5.4.99.-
  Location: Membrane; Multi-pass membrane protein
  Function: Hydrolase; part of the gene cluster that mediates the biosynthesis of citreoviridin, an inhibitor of the of F1-ATPase beta-subunit (PubMed:26954888). The HR-PKS ctvA accepts acetyl-CoA as the starter unit and catalyzes eight iterations of malonyl-CoA extension and four iterations of SAM-dependent methylation at C4, C12, C14, and C16 (PubMed:26954888). The KR and DH domains selectively act on the first six iterations to generate the hexaene chain (PubMed:26954888). In the last three iterations, the KR and DH domains terminate their functions to yield a beta,delta-diketo ester moiety, which then undergoes intramolecular cyclization to yield an alpha-pyrone intermediate (PubMed:26954888). Subsequently, ctvB methylates the alpha-pyrone hydroxyl group to generate citreomontanin (PubMed:26954888). In order to form the tetrahydrofuran ring with the correct stereochemistry, the terminal alkenes of citreomontanin need to undergo isomerization to yield a (17Z)-hexaene, a step that could be catalyzed by ctvC (PubMed:26954888). The (17Z)-hexaene then undergoes bisepoxidation by ctvC to form a (17R,16R,15S,14R)-bisepoxide moiety (PubMed:26954888). Lastly, ctvD acts as a regioselective hydrolase to form the tetrahydrofuran ring with the substituents in the correct absolute configuration, completing the biosynthesis of citreoviridin (PubMed:26954888).
  Evidence for the pathway: curator inference (PMID:26954888)

Pathway: Mycotoxin biosynthesis in Aspergillus terreus (strain NIH 2624 / FGSC A1156).
